Lipopolysaccharide Biosynthesis,  Recycling in Escherichia coli IAI39
Subsystem of iECIAI39_1322, a genome-scale metabolic model of Escherichia coli IAI39. It holds 8 reactions and 4 genes.

1. Glucosyltransferase I LPS R1 core synthesis (GLCR1TRB1)
   R1 glucosyl inner core oligosaccharide lipid A with laurate + UDPglucose → R1 glucosyl glucosyl inner core oligosaccharide lipid A with laurate + H+ + UDP  (cytosol)
   Genes: waaV

2. Galactosyltransferase I  LPS R1 core synthesis (GALR1TRB1)
   R1 glucosyl glucosyl glucosyl inner core oligosaccharide lipid A with laurate + UDPgalactose → R1 galactosyl glucosyl glucosyl glucosyl inner core oligosaccharide lipid A with laurate + H+ + UDP  (cytosol)
   Genes: waaT

3. Galactosyltransferase II  LPS R1 core synthesis (GALR1TRB2)
   R1 galactosyl glucosyl glucosyl glucosyl inner core oligosaccharide lipid A with laurate + UDPgalactose → Core oligosaccharide lipid A with laurate + H+ + UDP  (cytosol)
   Genes: waaW

4. LPS heptose kinase II  LPS core synthesis (HEPKB2)
   ATP + Heptosyl phospho heptosyl heptosyl kdo2 lipidA with laurate → ADP + H+ + R1 inner core oligosaccharide lipid A E coli with laurate  (cytosol)
   Genes: waaY

5. LPS heptose kinase II  LPS core synthesis (HEPKA2)
   ATP + Heptosyl-phospho-heptosyl-heptosyl-kdo2-lipidA → ADP + H+ + R1 inner core oligosaccharide lipid A E coli  (cytosol)
   Genes: waaY

6. Glucosyltransferase I LPS R1 core synthesis (GLCR1TRA1)
   R1 glucosyl inner core oligosaccharide lipid A + UDPglucose → R1 glucosyl glucosyl inner core oligosaccharide lipid A + H+ + UDP  (cytosol)
   Genes: waaV

7. Galactosyltransferase I  LPS R1 core synthesis (GALR1TRA1)
   R1 glucosyl glucosyl glucosyl inner core oligosaccharide lipid A + UDPgalactose → R1 galactosyl glucosyl glucosyl glucosyl inner core oligosaccharide lipid A + H+ + UDP  (cytosol)
   Genes: waaT

8. Galactosyltransferase II  LPS R1 core synthesis (GALR1TRA2)
   R1 galactosyl glucosyl glucosyl glucosyl inner core oligosaccharide lipid A + UDPgalactose → Core oligosaccharide lipid A + H+ + UDP  (cytosol)
   Genes: waaW

Genes: waaV, waaW, waaT, waaY